Caption: The proposed pathways for the catabolism of amino acids L-asparagine, l-histidine, l-threonine, l-proline, l-glutamate, l-isoleucine, and l-methionine in Clostridium sticklandii DSM 519. We proposed this pathway based on the metabolic reactions collected from the MetaCyc database.
Paper: Amino acid catabolism-directed biofuel production in Clostridium sticklandii: An insight into model-driven systems engineering. C Sangavai, et al. Biotechnol Rep (Amst). 2017 Dec;16:32-43. PMC5686429, F4
Pathway figure: The proposed pathways for the catabolism of amino acids L-asparagine, l-histidine, l-threonine, l-proline, l-glutamate, l-isoleucine, and l-methionine in Clostridium sticklandii DSM 519
